The Cytotoxic Amylin (Amylin) Family (TC 1.C.49)
================================================

Transporter Classification Database family. Class 1: Channels/Pores; subclass 1.C: Pore-Forming Toxins (Proteins and Peptides). 2 transport systems.

1.C.49.1.1  Islet amyloid percursor, amylin Animals Amylin of Canis familiaris
  Substrates: ion
  Protein: IAPP (P17716) - Islet amyloid polypeptide - Canis lupus familiaris (Dog) (Canis familiaris) - Secreted
  PMIDs: 1543754, 2192709
  Pfam: PF00214

1.C.49.1.2  Calcitonin gene regulatory peptide I precursor, CGRPI of 128 aas and 1 - 3 TMSs. CGRP induces vasodilation, dilating a variety of vessels including the coronary, cerebral and systemic vasculature. Its abundance in the CNS points toward a neurotransmitter or neuromodulator role (Kitamura et al. 1992). It also elevates platelet cAMP and elevates calcium while polarizing the membrane potential by both cAMP-independent and -dependent mechanisms (Burns et al. 2004).
  Example: CGRPI of Homo sapiens [Animals]
  Substrates: chloride, calcium(2+), sodium(1+), potassium(1+)
  Protein: CALCA (P06881) - Calcitonin gene-related peptide 1 - Homo sapiens (Human) - Secreted
  Structures: 1LS7, 6E3Y
  OMIM: 114130
  PMIDs: 3872459, 2571128, 6148938, 2408883, 6610687, 3034287, 6609312, 3492492, 1318039, 1988044, 2039456
  Pfam: PF00214